Enkephalin, D-Penicillamine (2,5)-
Rattus norvegicus, Comparative Toxicogenomics Database, MeSH D020881

Enkephalin, D-Penicillamine (2,5)- binds to protein:
- Oprd1, Oprk1, Oprm1 (PMID 7562497)

Enkephalin, D-Penicillamine (2,5)- results in increased expression of mRNA:
- Oprd1 (PMID 9302088)

Interactions in context:
- ABCC2 protein affects the export of Enkephalin, D-Penicillamine (2,5)- (PMID 15528320)
- [Enkephalin, D-Penicillamine (2,5)- binds to and results in increased activity of OPRD1 protein] which results in decreased abundance of Aluminum (PMID 7477890)
- [Enkephalin, D-Penicillamine (2,5)- binds to and results in increased activity of OPRD1 protein] which results in increased susceptibility to Cocaine (PMID 19279569)
- naltrindole inhibits the reaction [[Enkephalin, D-Penicillamine (2,5)- binds to and results in increased activity of OPRD1 protein] which results in increased susceptibility to Cocaine] (PMID 19279569)
- SLCO1A1 protein affects the uptake of Enkephalin, D-Penicillamine (2,5)- (PMID 15528320)
- SLCO1A4 protein affects the uptake of Enkephalin, D-Penicillamine (2,5)- (PMID 15528320)
- SLCO1B2 protein affects the uptake of Enkephalin, D-Penicillamine (2,5)- (PMID 15528320)
